# bifunctional oligoribonuclease and PAP phosphatase NrnA
KEGG ortholog K06881
Symbol: nrnA
EC: 3.1.3.7, 3.1.13.3

Reactions catalysed:
  Adenosine 3',5'-bisphosphate + H2O <=> AMP + Orthophosphate (R00188)
  3'-Phosphoadenylyl sulfate + H2O <=> Adenylyl sulfate + Orthophosphate (R00508)

Pathways:
  Sulfur metabolism (map00920)
  Metabolic pathways (map01100)
  Microbial metabolism in diverse environments (map01120)

Functional classification:
  KEGG Orthology (KO) > Brite Hierarchies > Protein families: genetic information processing > DNA repair and recombination proteins
  Enzymes > 3. Hydrolases > 3.1  Acting on ester bonds > 3.1.3  Phosphoric-monoester hydrolases > 3.1.3.7  3'(2'),5'-bisphosphate nucleotidase
  Enzymes > 3. Hydrolases > 3.1  Acting on ester bonds > 3.1.13  Exoribonucleases producing 5'-phosphomonoesters > 3.1.13.3  oligonucleotidase
  DNA repair and recombination proteins > Prokaryotic type > Other factors with a suspected DNA repair function > Others

Genes in model organisms:
  Bacillus subtilis subsp. subtilis 168: nrnA
  Mycobacterium tuberculosis H37Rv: Rv2837c

Cross-references:
  COG: COG0618
  GO: 0008441 0008946

References:
  Mechold U et al. YtqI from Bacillus subtilis has both oligoribonuclease and pAp-phosphatase activity. Nucleic Acids Res 35:4552-61 (2007) doi:10.1093/nar/gkm462
  Wakamatsu T et al. Role of RecJ-like protein with 5'-3' exonuclease activity in oligo(deoxy)nucleotide degradation. J Biol Chem 286:2807-16 (2011) doi:10.1074/jbc.M110.161596
